HEY1 (hairy/enhancer-of-split related with YRPW motif 1)
Signalling relations curated in SPIKE. Organism: Homo sapiens.

Interacts with: LAPTM5 (Y2H) [PMID 15231748]; GATA1 [PMID 15314183]; SMAD3 (IP) [PMID 15231748, 16189514]; SMAD9 (IP) [PMID 15231748, 16189514]; PRKD2 (Y2H) [PMID 15231748]; SKIL (Y2H) [PMID 15231748]